# glutamate/aspartate transport system permease protein
KEGG ortholog K10002
Symbol: gltK, aatM

Pathways
* ABC transporters (map02010)
* Two-component system (map02020)

Functional classification
* KEGG Orthology (KO) > Brite Hierarchies > Protein families: signaling and cellular processes > Transporters
* Transporters > ABC transporters, prokaryotic type > Phosphate and amino acid transporters > Glutamate/aspartate transporter

Genes in model organisms
* Escherichia coli K-12 MG1655: gltK
* Pseudomonas aeruginosa PAO1: PA1340

Cross-references
* COG: COG0765
* TC: 3.A.1.3.4 3.A.1.3.19 3.A.1.3.22

References
* Walshaw DL et al. Distribution of a sub-class of bacterial ABC polar amino acid transporter and identification of an N-terminal region involved in solute specificity. FEBS Lett 414:397-401 (1997) PMID:9315727
* Willis RC and Furlong CE. Purification and properties of a periplasmic glutamate-aspartate binding protein from Escherichia coli K12 strain W3092. J Biol Chem 250:2574-80 (1975) PMID:1091635
